SLX1A (Homo sapiens): relations recorded in Comparative Toxicogenomics Database
Pathway Commons computed the links between genes from records about chemicals. Many just mean that two genes share a chemical or a treatment in the cited papers.

SLX1A has its expression controlled by INS [PMID 28628672].
SLX1A is affected by 3-isobutyl-1-methyl-7H-xanthine [PMID 28628672]; acrylamide [PMID 32763439]; aflatoxin B1 [PMID 27153756]; benzo[a]pyrene diol epoxide I [PMID 19150397]; bis(2-ethylhexyl) phthalate [PMID 28412506]; bisphenol F [PMID 28628672]; butanal [PMID 26079696]; dexamethasone [PMID 28628672]; indometacin [PMID 28628672]; valproic acid [PMID 29154799].